L-arginine degradation via ADI pathway in Oenococcus oeni (strain ATCC BAA-331 / PSU-1)

Class: Amino-acid degradation

Sub-pathway: carbamoyl phosphate from L-arginine
Step 1 of 2: Arginine deiminase, gene arcA (OEOE_1118), UniProt Q04EV5, EC 3.5.3.6
  L-arginine + H2O = L-citrulline + NH4(+) [RHEA:19597]
  Location: Cytoplasm
  Evidence for the pathway: by sequence model
